Automatic matches of the figure's words to Homo sapiens gene names (unchecked): PTEN, EBP, TLR4, CTNNB1, CAT, APC, MAF, SOX6

Caption: HBx induced MiR-155 in HBV-HCC immune pathways: This HBx-upregulated onco-miRNA promotes MTOR signaling and EMT in the P13K/MAPK pathway; it promotes β-Catenin expression to promote oncogenic proteins like C-MYC in the WNT/β-Catenin pathway; it subdues SOCSI suppression of JAK/STAT signaling to promote oncogenic proteins like C-MYC and CCND1 in the JAK/STAT pathway and it reduces expression of tumor suppressors like p21/waf1/cip 1 to promote cell proliferation in the TP53 pathways. This upregulated miRNA, however, reduces HBV replication by repressing C/EBP promotion of ENH11/core promoter. In the immune pathway, this miRNA influences granulocyte/monocyte populations via repressing SHIP1; it represses SHIP1/SOCS1 to promote NF-κB/TLR induction of macrophages; in DCs this miRNA represses PU.1 induction of DC-SIGN to reduce pathogen cell surface uptake; in T-cell synthesis this miRNA can repress SOCS1 to promote Treg production, it can promote Th1:Th2 ratio by repressing C-MAF; in B-cells this miRNA represses PU.1 to promote GC differentiation into memory or plasma cells.
Paper: The Multiple Roles of Hepatitis B Virus X Protein (HBx) Dysregulated MicroRNA in Hepatitis B Virus-Associated Hepatocellular Carcinoma (HBV-HCC) and Immune Pathways. Kurt Sartorius, et al. Viruses. 2020 Jul;12(7):746. PMC7412373, F1
Pathway figure: Multiple Roles of Hepatitis B Virus X Protein (HBx) Dysregulated MicroRNA in Hepatitis B Virus-Associated Hepatocellular Carcinoma (HBV-HCC) and Immune Pathways
